bromochloromethane + H2O = bromide + formaldehyde + chloride + 2 H(+)
Rhea reaction RHEA:13765

Left side:
- bromochloromethane: CHEBI:17194; formula CH2BrCl, charge 0; SMILES ClCBr
- H2O [water]: CHEBI:15377; formula H2O, charge 0; SMILES O
Right side:
- bromide: CHEBI:15858; formula Br, charge -1; SMILES [Br-]
- formaldehyde: CHEBI:16842; formula CH2O, charge 0; SMILES C=O
- chloride: CHEBI:17996; formula Cl, charge -1; SMILES [Cl-]
- 2 x H(+) [hydron]: CHEBI:15378; formula H, charge 1; SMILES [H+]
Reaction SMILES (left to right): ClCBr.[H]O[H]>>[Br-].[H]C([H])=O.[Cl-].[H+].[H+]
Status: approved, chemically balanced.
Gene Ontology function: GO:0047651 alkylhalidase activity
Cross-references: KEGG R03523

Literature: PMID:18889931, PMID:16758275
